Organism: Arabidopsis thaliana
Source: AraCyc PMN 17

Steps:
1. phosphoenolpyruvate + D-erythrose 4-phosphate + H2O <=> 3-deoxy-D-arabino-heptulosonate 7-phosphate + phosphate (EC 2.5.1.54)
   enzyme: 3-deoxy-7-phosphoheptulonate synthase, encoded by AT1G22410
   enzyme: 3-deoxy-7-phosphoheptulonate synthase, encoded by DHS2 (AT4G33510); evidence: PMID 1681544. Note: The cDNA encoding 3-deoxy-D-arabino-heptulosonate 7-phosphate synthase (DHS2) was identified and isolated from Arabidopsis thaliana [PMID 1681544]. The molecular function was confirmed by functional complementation of DHS deficient yeast mutants [PMID 1681544]. The enzyme catalyzes the first committed step in the biosynthesis of aromatic amino acids, i.e. the condensation of phosphoenolpyruvate and erythrose 4-phosphate to yield 3-deoxy-D-arabino-heptulosonate 7-phosphate (DAHP). In contrast to the other gene encoding 3-deoxy-D-arabino-heptulosonate 7-phosphate synthase in Arabidopsis DHS1, DHS2 was not induced in response to wounding and bacterial pathogens (Pseudomonas syringae) indicating distinct physiological roles.
   enzyme: 3-deoxy-7-phosphoheptulonate synthase, encoded by DHS1 (AT4G39980); activated by L-dithiothreitol; evidence: PMID 1681544, 12177500. Note: The cDNA encoding 3-deoxy-D-arabino-heptulosonate 7-phosphate synthase (DHS1) was identified and isolated from Arabidopsis thaliana [PMID 1681544]. The molecular function was confirmed by functional complementation of DHS deficient yeast mutants [PMID 1681544] and recombinant expression in E. coli [PMID 12177500]. The enzyme catalyzes the first committed step in the biosynthesis of aromatic amino acids, i.e. the condensation of phosphoenolpyruvate and erythrose 4-phosphate to yield 3-deoxy-D-arabino-heptulosonate 7-phosphate (DAHP). DHS1 was induced in response to wounding and bacterial pathogens (Pseudomonas syringae) whereas the other gene encoding 3-deoxy-D-arabino-heptulosonate 7-phosphate synthase in Arabidopsis, i.e. DHS2 was not indicating distinct physiological roles.
2. 3-deoxy-D-arabino-heptulosonate 7-phosphate => 3-dehydroquinate + phosphate (EC 4.2.3.4)
   enzyme: 3-dehydroquinate synthase, encoded by AT5G66120
3. 3-dehydroquinate <=> H2O + 3-dehydroshikimate (EC 4.2.1.10)
   enzyme: dehydroquinate dehydratase, encoded by AT3G06350; evidence: PMID 16784230, 18633119, 18431481. Note: DHQ-SDH is a multifunctional enzyme. The enzyme atalyzes two consecutive reactions in the shikimate biosynthesis pathway, transforming 3-dehydroquinate (DQ) to 3-dehydroshikimate (DHS) and then to shikimate [PMID 16784230]. In addition, the enzyme can catalyze the oxidation of 3-dehydroshikimate to 3,5-didehydroshikimate, which immidiately and spontaneously rearranges to form gallate [PMID 21279669]. The enzyme has been co-crystalized with a few different substrates to elucidate its structure and bifunctional behavior [PMID 16784230]. These studies reveal that the enzyme has a concave architecture that places the active sites for the two different enzymatic activities in a face-to-face arrangement. Two compounds associated with the first reaction DQ and DHS can be siphoned off into quinate metabolic pathways. While quinates may act as important anti-herbivory and cell wall precursor compounds, it is likley important for plants to maintain a constant flux through the shikimate pathway. The bifunctional nature of this enzyme may promote that outcome by creating a higher effective concentration of DHS at the shikimate dehydrogenase active site, thus reducing the tendency for DHS to exit the chorismate biosynthetic pathway [PMID 16784230]. A series of single amino-acid change shikimate dehydrogenase active site mutants were tested in vitro to better understand this phenomenon [PMID 16784230]. The dehydroquinate dehydratase activity was not extensively characterized, but, when DQ was added to the DHQ-SDH crystal, it led to the formation of a Lys-241-dehydroshikimate Schiff base in the dehydroquinate dehydratase active site. This protein is localized to the cholorplast [PMID 18633119] and may be present in the stroma [PMID 18431481]. Studies on DHQ-SDH were performed using a truncated version of the protein lacking the first 88-amino acids of the full-length protein. They are predicted to serve as the N-terminal transit peptide directing this protein to the chloroplast [PMID 16784230].
4. H+ + 3-dehydroshikimate + NADPH => shikimate + NADP+ (EC 1.1.1.25)
   enzyme: shikimate dehydrogenase, encoded by AT3G06350; evidence: PMID 16784230, 18633119, 18431481. Note: DHQ-SDH is a multifunctional enzyme. The enzyme atalyzes two consecutive reactions in the shikimate biosynthesis pathway, transforming 3-dehydroquinate (DQ) to 3-dehydroshikimate (DHS) and then to shikimate [PMID 16784230]. In addition, the enzyme can catalyze the oxidation of 3-dehydroshikimate to 3,5-didehydroshikimate, which immidiately and spontaneously rearranges to form gallate [PMID 21279669]. The enzyme has been co-crystalized with a few different substrates to elucidate its structure and bifunctional behavior [PMID 16784230]. These studies reveal that the enzyme has a concave architecture that places the active sites for the two different enzymatic activities in a face-to-face arrangement. Two compounds associated with the first reaction DQ and DHS can be siphoned off into quinate metabolic pathways. While quinates may act as important anti-herbivory and cell wall precursor compounds, it is likley important for plants to maintain a constant flux through the shikimate pathway. The bifunctional nature of this enzyme may promote that outcome by creating a higher effective concentration of DHS at the shikimate dehydrogenase active site, thus reducing the tendency for DHS to exit the chorismate biosynthetic pathway [PMID 16784230]. A series of single amino-acid change shikimate dehydrogenase active site mutants were tested in vitro to better understand this phenomenon [PMID 16784230]. The dehydroquinate dehydratase activity was not extensively characterized, but, when DQ was added to the DHQ-SDH crystal, it led to the formation of a Lys-241-dehydroshikimate Schiff base in the dehydroquinate dehydratase active site. This protein is localized to the cholorplast [PMID 18633119] and may be present in the stroma [PMID 18431481]. Studies on DHQ-SDH were performed using a truncated version of the protein lacking the first 88-amino acids of the full-length protein. They are predicted to serve as the N-terminal transit peptide directing this protein to the chloroplast [PMID 16784230].
5. shikimate + ATP => H+ + shikimate 3-phosphate + ADP (EC 2.7.1.71)
   enzyme: shikimate kinase, encoded by SK1 (AT2G21940); evidence: PMID 19057671. Note: SK1 is one of two shikimate kinases from Arabidopsis thaliana that phosphorylate shikimate. As part of the shikimate pathway, these enzymes help to move carbon from primary metabolism to a broad range of secondary metabolites important for plant growth, development, and survival under stress [PMID 19057671]. Although they have relatively similar enzymatic activities, SK1 and SK2 expression patterns are different with SK1 transcripts being expressed most highly in mature embryos and senescing leaves while SK2 transcripts are expressed throughout vegetative development and early on during embryogenesis. In addition, SK1 transcripts rise during heat stress and recovery, whereas SK2 has higher levels of transcripts following innoculation with spores of Phytophthora infestans [PMID 19057671]. It is believed that this protein is found in the chloroplast based on the presence of a putative N-terminal transit peptide and based on the observation that shikimate kinases from spinach and tomato are targeted to the chloroplast [PMID 16667533, 1338949, 19057671].
   enzyme: shikimate kinase, encoded by SK2 (AT4G39540); evidence: PMID 19057671. Note: SK2 is one of two shikimate kinases from Arabidopsis thaliana that phosphorylate shikimate. As part of the shikimate pathway, these enzymes help to move carbon from primary metabolism to a broad range of secondary metabolites important for plant growth, development, and survival under stress [PMID 19057671]. Although they have relatively similar enzymatic activities, SK1 and SK2 expression patterns are different with SK1 transcripts being expressed most highly in mature embryos and senescing leaves while SK2 transcripts are expressed throughout vegetative development and early on during embryogenesis. In addition, SK1 transcripts rise during heat stress and recovery, whereas SK2 has higher levels of transcripts following innoculation with spores of Phytophthora infestans [PMID 19057671]. It is believed that this protein is found in the chloroplast based on the presence of a putative N-terminal transit peptide and based on the observation that shikimate kinases from spinach and tomato are targeted to the chloroplast [PMID 16667533, 1338949, 19057671].
6. shikimate 3-phosphate + phosphoenolpyruvate <=> 5-enolpyruvoyl-shikimate 3-phosphate + phosphate (EC 2.5.1.19)
   enzyme: 3-phosphoshikimate 1-carboxyvinyltransferase, encoded by AT1G48860
   enzyme: 3-phosphoshikimate 1-carboxyvinyltransferase, encoded by EPSP (AT2G45300); evidence: PMID 3481024. Note: The gene encoding 5-enolpyruvylshikimate-3-phosphate synthase has been identified and partially characterized in Arabidopsis thaliana. Its molecular function to catalyze the condensation of phosphoenolpyruvate with shikimate 3-phosphate to yield 5-enolpyruvylshikimate 3-phosphate (EPSP) has been shown by glyphosate tolerance gained in Arabidopsis through overexpression of the gene [PMID 3481024].
7. 5-enolpyruvoyl-shikimate 3-phosphate => phosphate + chorismate (EC 4.2.3.5)
   enzyme: chorismate synthase, encoded by AT1G48850

Genes (10): AT1G22410, DHS2, DHS1, AT5G66120, MEE32, SK1, SK2, AT1G48860, AT2G45300, EMB1144

This is the pathway chorismate biosynthesis I

Identifier: ARO-PWY
Pathway class: Chorismate Biosynthesis
Sub-pathways: chorismate biosynthesis from 3-dehydroquinate; 3-dehydroquinate biosynthesis I
Linked pathways: D-erythrose 4-phosphate -> pentose phosphate pathway (non-oxidative branch) I
References: PMID 22296303
